IGFBP2: innate immunity interactions
Curated in InnateDB. Organism: Homo sapiens.

CTNNB1 physically interacts with IGFBP2 (physical interaction; IGFBP2 dna). chromatin immunoprecipitation assays, epithelial cell, colorectal adenocarcinoma cell line, PMID 15735679; cross-linking study, PMID 15735679